The Heavy Pnictogenium Cation-Anion Carrier (HPC-AC) Family (TC 2.B.57)
============================================================

Transporter Classification Database family. Class 2: Electrochemical Potential-driven Transporters; subclass 2.B: Nonribosomally synthesized porters.

The Heavy Pnictogenium Cation-Anion Carrier (HPC-AC) Family Work on the complexation of fluoride anions using group 15 Lewis acids has led to the investigation of the use of these main group compounds as anion transporters. Pnictogen-, calcogen- and halogen-bonded compounds were compared (Plajer et al. 2020). Park et al. 2019 reported on the anion transport properties of tetraarylstibonium and tetraarylbismuthonium cations of the general formula [Ph3PnAr]+ with Pn = Sb or Bi and with Ar = phenyl, naphthyl, anthryl, or pyrenyl. Using EYPC-based large unilamellar vesicles, they showed that these main group cations transport hydroxide, fluoride and chloride anions across phospholipid bilayers. A comparison of the properties of [Ph3SbAnt]+ and [Ph3BiAnt]+ (Ant = 9-anthryl) illustrated the favorable role played by the Lewis acidity of the central pnictogen element with respect to the anion transport. They found that [Ph3SbAnt]+ accelerates the fluoride-induced hemolysis of human red blood cells, an effect that was attributed to the transporter-facilitated influx of toxic fluoride anions (Park et al. 2019).